Type: complex
Organism: Homo sapiens

Curated causal relations that act on it:
- KNTC1 (Kinetochore-associated protein 1) is a component of [this complex].
  Evidence (PMID 20462495; Homo sapiens, HeLa cell): The [this complex] recruits dynein to kinetochores. We investigated structure, topology, and interactions of the RZZ subunits (ROD, ZWILCH, and ZW10) in vitro, in vivo, and in silico.
- ZW10 (Centromere/kinetochore protein zw10 homolog) is a component of [this complex].
  Evidence (PMID 20462495; Homo sapiens): The [this complex] recruits dynein to kinetochores. We investigated structure, topology, and interactions of the RZZ subunits (ROD, ZWILCH, and ZW10) in vitro, in vivo, and in silico.
- ZWILCH (Protein zwilch homolog) is a component of [this complex].
  Evidence (PMID 20462495; Homo sapiens, HeLa cell): The [this complex] recruits dynein to kinetochores. We investigated structure, topology, and interactions of the RZZ subunits (ROD, ZWILCH, and ZW10) in vitro, in vivo, and in silico.
- ZWINT (Outer kinetochore KNL1 complex subunit ZWINT) is a component of [this complex].
  Evidence (PMID 20462495; Homo sapiens, HeLa cell): The [this complex] recruits dynein to kinetochores. We investigated structure, topology, and interactions of the RZZ subunits (ROD, ZWILCH, and ZW10) in vitro, in vivo, and in silico.

Regulated entity: RZZ complex
Identifier: SIGNOR-C357
Members: ZW10, ZWINT, KNTC1, ZWILCH